# Intermediate levels
Organism: Homo sapiens
Source: UniProt tissue, tissue

Members (40):
ANLN, ANO10, ARSK, CCNB1IP1, CCP110, CEP55, CLINT1, CLMP, CLPP, CTSC, DRG1, EMILIN2, ERMN, FAM20A, G6PC3, GOLGA6A, INMT, ITGA11, LMAN2L, LTF, NT5C1A, NUP210, P2RY14, PACSIN3, PARD3B, PARP10, PDK2, RNF11, SCNN1A, SLC27A1, SLC6A6, SLC7A2, SMNDC1, SP110, SRR, TENM3, TLCD3A, TRIP11, TXNRD2, VASN